Vmn1r222 (MGI:MGI:2159679)
GO-CAM causal activity model. Organism: Mus musculus.

Annotated activities:
- Vmn1r222 acts causally upstream of or within response to pheromone [sequence similarity: PMID 11802169]
- Vmn1r222 has pheromone binding [sequence similarity: PMID 11802169]
- Vmn1r222 has pheromone receptor activity [sequence similarity: PMID 11802169]
Other statements:
- Vmn1r222 (located in plasma membrane) [sequence similarity: PMID 11802169]